Possible Homo sapiens genes, matched automatically to the figure's text: TNF, IRS1, PAX6, AIG1, IRF3, JMJD8, PPP2R1B, TBK1

Caption: Mechanism through which STING activation leads to insulin resistance. STING promotes Pax6, inhibiting to the glucose stimulated secretion of insulin. The activation of STING-IRF3 pathway induces the expression of AIG1, which promotes insulin secretion through activating GPR40 receptor. TBK1 can directly phosphorylate Irβ, blocking the activity of the insulin receptor tyrosine kinase and the subsequent downstream signaling pathways. On the one hand, IRF3 phosphorylates IRs1 through interacting with JMJD8, on the other hand, IRF3 blocks PI3 K-AKT pathway, which is considered essential in insulin signaling. The activation of STING-NF-κB drives the production of pro-inflammatory cytokines, such as TNF-α and IL- 6, promoting insulin resistance
Paper: Unveiling the crossroads of STING signaling pathway and metabolic reprogramming: the multifaceted role of the STING in the TME and new prospects in cancer therapies. Siwei Wang, et al. Cell Commun Signal. 2025;23(NA). PMC11977922, F4
Pathway figure: Mechanism through which STING activation leads to insulin resistance
